# Malaria - Homo sapiens (human)
KEGG pathway hsa05144
Organism: Homo sapiens (human) (Eukaryotes > Animals > Mammals > Primates)
Class: Human Diseases > Infectious disease: parasitic

Plasmodium protozoa are parasites that account for malaria infection. Sporozoite forms of the parasite are injected by mosquito bites under the skin and are carried to the liver where they develop into the merozoite form. Sporozoite invasion of hepatocytes is mediated by parasite surface protein like CSP. Subsequent infection into red blood cells (RBCs) by merozoites causes malaria disease via aberrant cytokine production and sequestration of parasite-infected red blood cells (pRBCs) to host endothelium. Microvasculature sequestration in the brain brings about cerebral malaria that can results in death or persisting neurological impairment. PfEMP1 has been suggested as the key adhesive molecule of pRBCs.

[Interactions and regulation]
* TLR9 activates MYD88.
* TLR2/TLR4 activates MYD88.
* HGF activates MET.
* ITGAL/ITGB2 binds ICAM1.
* CD40LG binds CD40.

[Genes]
* KLRC4-KLRK1 (100528032): KLRC4-KLRK1 readthrough [K06728]
* COMP (1311): cartilage oligomeric matrix protein [K04659]
* CR1 (1378): complement C3b/C4b receptor 1 (Knops blood group) [K04011]
* CR1L (1379): complement C3b/C4b receptor 1 like [K04011]
* CSF3 (1440): colony stimulating factor 3 [K05423]
* KLRK1 (22914): killer cell lectin like receptor K1 [K06728]
* ACKR1 (2532): atypical chemokine receptor 1 (Duffy blood group) [K06574]
* GYPA (2993): glycophorin A (MNS blood group) [K06575]
* GYPB (2994): glycophorin B (MNS blood group) [K20925]
* GYPC (2995): glycophorin C (Gerbich blood group) [K06576]
* HBA1 (3039): hemoglobin subunit alpha 1 [K13822]
* HBA2 (3040): hemoglobin subunit alpha 2 [K13822]
* HBB (3043): hemoglobin subunit beta [K13823]
* HGF (3082): hepatocyte growth factor [K05460]
* ICAM1 (3383): intercellular adhesion molecule 1 [K06490]
* IFNG (3458): interferon gamma [K04687]
* IL1B (3553): interleukin 1 beta [K04519]
* IL6 (3569): interleukin 6 [K05405]
* CXCL8 (3576): C-X-C motif chemokine ligand 8 [K10030]
* IL10 (3586): interleukin 10 [K05443]
* IL12A (3592): interleukin 12A [K05406]
* IL18 (3606): interleukin 18 [K05482]
* ITGAL (3683): integrin subunit alpha L [K05718]
* ITGB2 (3689): integrin subunit beta 2 [K06464]
* KLRB1 (3820): killer cell lectin like receptor B1 [K06543]
* LRP1 (4035): LDL receptor related protein 1 [K04550]
* MET (4233): MET proto-oncogene, receptor tyrosine kinase [K05099; EC 2.7.10.1]
* MYD88 (4615): MYD88 innate immune signal transduction adaptor [K04729]
* PECAM1 (5175): platelet and endothelial cell adhesion molecule 1 [K06471]
* TLR9 (54106): toll like receptor 9 [K10161]
* CCL2 (6347): C-C motif chemokine ligand 2 [K14624]
* SDC1 (6382): syndecan 1 [K06257]
* SDC2 (6383): syndecan 2 [K16336]
* SELE (6401): selectin E [K06494]
* SELP (6403): selectin P [K06496]
* TGFB1 (7040): transforming growth factor beta 1 [K13375]
* TGFB2 (7042): transforming growth factor beta 2 [K13376]
* TGFB3 (7043): transforming growth factor beta 3 [K13377]
* THBS1 (7057): thrombospondin 1 [K16857]
* THBS2 (7058): thrombospondin 2 [K04659]
* THBS3 (7059): thrombospondin 3 [K04659]
* THBS4 (7060): thrombospondin 4 [K04659]
* TLR2 (7097): toll like receptor 2 [K10159]
* TLR4 (7099): toll like receptor 4 [K10160]
* TNF (7124): tumor necrosis factor [K03156]
* VCAM1 (7412): vascular cell adhesion molecule 1 [K06527]
* CD36 (948): CD36 molecule (CD36 blood group) [K06259]
* CD40 (958): CD40 molecule [K03160]
* CD40LG (959): CD40 ligand [K03161]
* CD81 (975): CD81 molecule [K06508]

[Compounds on the reference map, across all species]
Nitric oxide; Chondroitin 4-sulfate; Type II B antigen; Type II A antigen; Hyaluronic acid

[Diseases]
* Malaria (H00361)

[Related pathways]
* Apoptosis; Cell adhesion molecules; Complement and coagulation cascades; Toll-like receptor signaling pathway

[References]
* Morahan BJ et al. No TRAP, no invasion. Trends Parasitol 25:77-84 (2009) doi:10.1016/j.pt.2008.11.004
* Shakibaei M and Frevert U. Dual interaction of the malaria circumsporozoite protein with the low density lipoprotein receptor-related protein (LRP) and heparan sulfate proteoglycans. J Exp Med 184:1699-711 (1996) PMID:8920859
* Silvie O et al. Malaria sporozoite: migrating for a living. Trends Mol Med 10:97-100; discussion 100-1 (2004) doi:10.1016/j.molmed.2004.01.004
* Mota MM et al. Targeting Plasmodium host cells: survival within hepatocytes. Trends Mol Med 10:487-92 (2004) doi:10.1016/j.molmed.2004.08.003
* Cowman AF and Crabb BS. The Plasmodium falciparum genome--a blueprint for erythrocyte invasion. Science 298:126-8 (2002) doi:10.1126/science.1078169
* O'Donnell RA and Blackman MJ. The role of malaria merozoite proteases in red blood cell invasion. Curr Opin Microbiol 8:422-7 (2005) doi:10.1016/j.mib.2005.06.018
* Iyer J et al. Invasion of host cells by malaria parasites: a tale of two protein families. Mol Microbiol 65:231-49 (2007) doi:10.1111/j.1365-2958.2007.05791.x
* Chitnis CE. Molecular insights into receptors used by malaria parasites for erythrocyte invasion. Curr Opin Hematol 8:85-91 (2001) doi:10.1097/00062752-200103000-00005
* Rasti N et al. Molecular aspects of malaria pathogenesis. FEMS Immunol Med Microbiol 41:9-26 (2004) doi:10.1016/j.femsim.2004.01.010
* Clark IA et al. Proposed link between cytokines, nitric oxide and human cerebral malaria. Parasitol Today 7:205-7 (1991) doi:10.1016/0169-4758(91)90142-B
* Hisaeda H et al. Malaria parasites require TLR9 signaling for immune evasion by activating regulatory T cells. J Immunol 180:2496-503 (2008) doi:10.4049/jimmunol.180.4.2496
* Chen Q et al. Molecular aspects of severe malaria. Clin Microbiol Rev 13:439-50 (2000) doi:10.1128/CMR.13.3.439-450.2000
* Miller LH et al. The pathogenic basis of malaria. Nature 415:673-9 (2002) doi:10.1038/415673a
* Faille D et al. Platelet-endothelial cell interactions in cerebral malaria: the end of a cordial understanding. Thromb Haemost 102:1093-102 (2009) doi:10.1160/TH09-05-0337
* Schofield L and Grau GE. Immunological processes in malaria pathogenesis. Nat Rev Immunol 5:722-35 (2005) doi:10.1038/nri1686
* Ishino T et al. Cell-passage activity is required for the malarial parasite to cross the liver sinusoidal cell layer. PLoS Biol 2:E4 (2004) doi:10.1371/journal.pbio.0020004
* Kariu T et al. CelTOS, a novel malarial protein that mediates transmission to mosquito and vertebrate hosts. Mol Microbiol 59:1369-79 (2006) doi:10.1111/j.1365-2958.2005.05024.x
* Cox D and McConkey S. The role of platelets in the pathogenesis of cerebral malaria. Cell Mol Life Sci 67:557-68 (2010) doi:10.1007/s00018-009-0211-3
